Notch1 Regulates the Effects of Matrix Metalloproteinase-9 on Colitis-Associated Cancer in Mice
Notch1 Regulates the Effects of Matrix Metalloproteinase-9 on Colitis-Associated Cancer in Mice. Pallavi Garg, et al. Gastroenterology. ;141(4):1381-1392. PMC3186860, F7

During inflammation, MMP9 expression is elevated and we have shown previously that MMP9 activates Notch1. Active Notch1 (NICD) then translocates to nucleus and activates p53. Activation of p53 activates p21WAF1/Cip1 which promotes cell cycle arrest and thereby promoting the protection from CAC and/or activates caspase cascade leading to an increase in apoptosis and thereby resulting in protection from CAC. Thus MMP-9 acts as a tumor suppressor during CAC, likely through p53 activation via activation of Notch1.

Possible Homo sapiens genes, matched automatically to the figure's text: CASP12, CASP9, BAX, TP53, NOTCH1, CASP8, CASP6, CASP10, MMP9, CASP3, CASP4, CASP1, CASP14, CASP5, CASP7, CASP2
